RHEA:76427: (2R,9S)-annullatin H + A = (2R)-annullatin F + AH2

Participants:
- (2R,9S)-annullatin H: CHEBI:195225; formula C17H26O4, charge 0; SMILES CCCC[C@H](O)c1ccc2c(c1CO)O[C@@H](C(C)(C)O)C2
- A [hydrogen acceptor]: CHEBI:13193; formula R, charge 0; SMILES *
- (2R)-annullatin F: CHEBI:195226; formula C17H24O4, charge 0; SMILES CCCCC(=O)c1ccc2c(c1CO)O[C@@H](C(C)(C)O)C2
- AH2 [hydrogen donor]: CHEBI:17499; formula H2R, charge 0; SMILES [H]*[H]
Reaction SMILES (left to right): CCCC[C@H](O)C1=C(CO)C2=C(C=C1)C[C@H](C(C)(C)O)O2.*>>CCCCC(=O)C1=C(CO)C2=C(C=C1)C[C@H](C(C)(C)O)O2.[H]*[H]
Status: approved, chemically balanced.
Comment: Reaction catalyzed by AnuF (PMID:35939524 Scheme 1). AnuF is a short-chain dehydrogenase but the redox pair is unknown.

Enzymes curated in Swiss-Prot (1 proteins, 1 organisms):
- Penicillium roqueforti (strain FM164): anuF, Short-chain dehydrogenase anuF (W6QDA7; physiological direction left-to-right; experimental; PMID:35939524)

Literature: PMID:37108913, PMID:35939524
